Measles-Mumps-Rubella Vaccine
Homo sapiens, Comparative Toxicogenomics Database, MeSH D022542

Interactions in context:
- CD46 gene results in increased susceptibility to Measles-Mumps-Rubella Vaccine (PMID 25344690)
- IFI44L gene results in increased susceptibility to Measles-Mumps-Rubella Vaccine (PMID 25344690)
